Genomic analysis of increased host immune and cell death responses induced by 1918 influenza virus
Genomic analysis of increased host immune and cell death responses induced by 1918 influenza virus. John C. Kash, et al. Nature. ;443(7111):578-581. PMC2615558, Figure 4

Biological network of selected genes that were only induced more than twofold (P < 0.01) in the r1918-infected mouse lung compared with uninfected controls. This diagram shows the direct (solid lines) and indirect (dashed lines) interactions reported for these cell-death-related (blue shading) and immune-response-related (yellow shading) genes; grey denotes genes with multiple and/or undefined biological functions. Biological network analysis was performed by using Ingenuity Pathway Analysis and showed statistical significance with Fisher’s exact test to calculate a P-value determining the probability that each biological function and/or disease assigned to that data set was due to chance alone (see Methods for details).

Possible Homo sapiens genes, matched automatically to the figure's text: CALR, ATF3, PLAT, SPI1, FBN1, FOS, SLC20A2, PLAUR, RYBP, CSF3, LGALS3, RBL1, TIMP3, CASP8, PRRX1, FAS, CASP9, BMPR1B, CD47
